MNXR170759: reaction in the MetaNetX namespace

Reaction: diphosphate + 1,8-cineole = neryl diphosphate + H2O
Mass and charge balanced.
Compounds:
- diphosphate (MNXM11; chebi:33019), HO7P2, charge -3, SMILES [H]OP(=O)([O-])OP(=O)([O-])[O-]
- 1,8-cineole (MNXM734504; chebi:27961), C10H18O, charge 0, SMILES CC1(C)O[C@]2(C)CC[C@H]1CC2
- neryl diphosphate (MNXM1580; chebi:57665), C10H17O7P2, charge -3, SMILES CC(C)=CCC/C(C)=C\COP(=O)([O-])OP(=O)([O-])[O-]
- H2O (WATER; mnx:WATER), H2O, charge 0, SMILES [H]O[H]

The same reaction in each source database:
- Rhea 56632: neryl diphosphate + H2O = 1,8-cineole + diphosphate
